PMPCB: pathway-derived functional interactions
Reactome functional interaction network. Organism: Homo sapiens.

- PMPCB acts on [catalysis] AFG3L2, DNAJC19, GRPEL1, GRPEL2, HSPA9, MAIP1, NDUFB8, OTC, PAM16, PHB1, PHB2, SMDT1, SPG7, TIMM17A, TIMM17B, TIMM21, TIMM23, TIMM44, TIMM50.
- PMPCB is functionally linked, without direction, to [same complex] PMPCA.